Regulon: CcpA regulon
Species: Bacillus amyloliquefaciens FZB42
Database: RegPrecise 3
Biological process: Carbon catabolism
Effector: HPr, phosphocarrier protein
Regulator family: LacI
Regulator locus tag: RBAM_026860
Regulog: CcpA - Bacillales
Regulator type: Transcription factor
Size: 177 genes in 74 operons
Method: comparative genomics reconstruction; positions are relative to the first gene's start codon

Regulated operons:
Operon citS-citT
  Site: TTGATAACGCTTTCGA at 1297 (score 4.5)
  citS (RBAM_007780): Two-component sensor kinase
  citT (RBAM_007790): Transcriptional regulatory protein
Operon cstA
  Site: ATGAATGCGATTACAA at 0 (score 4.4)
  cstA (RBAM_025770): Carbon starvation-induced membrane protein
Operon yqgY
  Site: ATGAAAATGTTTACAT at -73 (score 4.8)
  yqgY (RBAM_023110): Uncharacterized short membrane protein
Operon yqgW
  Site: ATGAAAACGGTTAAAA at -61 (score 4.8)
  yqgW (RBAM_023130): Alkaliphily related protein
Operon acoR
  Site: TTGAAAGCGCTTTATT at -67 (score 5)
  acoR (RBAM_008340): Transcriptional activator of acetoin dehydrogenase operon AcoR
Operon lrgA-lrgB
  Site: ATGAAAGCGCTTTAAA at -67 (score 5.3)
  lrgA (RBAM_025950): Antiholin-like protein LrgA
  lrgB (RBAM_025940): LrgA-associated membrane protein LrgB
Operon drm-punA
  Site: ATGTAAACGGTTTATA at -74 (score 4.5)
  drm (RBAM_021610): Phosphopentomutase (EC 5.4.2.7)
  punA (RBAM_021600): Purine nucleoside phosphorylase (EC 2.4.2.1)
Operon mtlA-mtlF-mtlD
  Site: TTGTAAGCGTTTTATG at -96 (score 4.6)
  mtlA (RBAM_004230): PTS family mannitol-permease II, BC component
  mtlF (RBAM_004240): PTS mannitol-specific enzyme IIA component
  mtlD (RBAM_004250): Mannitol-1-phosphate 5-dehydrogenase (EC 1.1.1.17)
Operon mtlR
  Site: TTGAAAGCGTTTTATA at -96 (score 5)
  mtlR (RBAM_004390): Mannitol operon activator, BglG family
Operon nupC-pdp
  Site: TTGTAAGCGAATACAA at -33 (score 4.6)
  nupC (RBAM_036470): Nucleoside permease NupC
  pdp (RBAM_036460): Pyrimidine-nucleoside phosphorylase (EC 2.4.2.2)
Operon xylA-xylB
  Site: TTGAAAGCGCAAACAA at 34 (score 5.1)
  xylA (RBAM_017350): Xylose isomerase (EC 5.3.1.5)
  xylB (RBAM_017360): Xylulose kinase (EC 2.7.1.17)
Operon gmuB-gmuA-gmuC-gmuD-gmuE-gmuF-gmuG
  Site: ATGAAAACGTTTTAAC at -38 (score 4.7)
  gmuB (RBAM_035870): PTS system, cellobiose-specific IIB component (EC 2.7.1.69)
  gmuA (RBAM_035880): PTS system, cellobiose-specific IIA component (EC 2.7.1.69)
  gmuC (RBAM_035890): PTS system, cellobiose-specific IIC component (EC 2.7.1.69)
  gmuD (RBAM_035900): Beta-glucosidase (EC 3.2.1.21)
  gmuE (RBAM_035910): Fructokinase (EC 2.7.1.4)
  gmuF (RBAM_035920): Mannose-6-phosphate isomerase (EC 5.3.1.8)
  gmuG (RBAM_035930): Mannan endo-1,4-beta-mannosidase precursor (EC 3.2.1.78)
Operon acuA-acuB-acuC
  Site: TTGAAAACGCTTTATA at -72 (score 4.9)
  acuA (RBAM_026810): Acetyltransferase AcuA, acetyl-CoA synthetase inhibitor
  acuB (RBAM_026820): Component of the acetoin degradation regulation pathway
  acuC (RBAM_026830): Acetoin dehydrogenase
Operon cimH
  Site: TTGCAAACGGATTCAA at 21 (score 4.3)
  cimH (RBAM_036020): L-Malate Citrate symporter (TC 2.A.24.2.4)
Operon ywfI
  Site: ATTATAGCGCTTTCAA at -178 (score 4.5)
  ywfI (RBAM_034860): Predicted heme peroxidase involved in anaerobic stress response
Operon ylbP
  Site: ATTAAAGCGTTTACAA at -46 (score 4.9)
  ylbP (RBAM_014960): Uncharacterized N-acetyltransferase (EC 2.3.1.-)
Operon ykoM
  Site: TTGTAAGGGTTTACAT at -51 (score 4.6)
  ykoM (RBAM_013160): Putative transcriptional regulator, MarR family
Operon sucC-sucD
  Site: ATGAAAGCGCAGTCTA at -52 (score 4.8)
  sucC (RBAM_015920): Succinyl-CoA ligase [ADP-forming] beta chain (EC 6.2.1.5)
  sucD (RBAM_015930): Succinyl-CoA ligase [ADP-forming] alpha chain (EC 6.2.1.5)
Operon yqgX
  Site: TTTTAACCGTTTTCAT at -109 (score 4.4)
  yqgX (RBAM_023120): Similar to Hydroxyacylglutathione hydrolase, but in an organism lacking glutathione biosynthesis
Operon glsA1-glnT
  Site: TTGAAAACGTTTTCCA at -62 (score 5)
  glsA1 (RBAM_002800): Glutaminase (EC 3.5.1.2)
  glnT (RBAM_002790): Glutamine permease
Operon abnA
  Site: TTGAAAGCGCTTTAAA at -33 (score 5.3)
  abnA (RBAM_025870): Arabinan endo-1,5-alpha-L-arabinosidase (EC 3.2.1.99)
Operon uxaC-exuM-exuR-uxaB-uxaA
  Sites: ATGTTAACGGATACAA at -123 (score 4.2); TTGTTAACGTTAACAT at -38 (score 4.5)
  uxaC (RBAM_012380): Uronate isomerase (EC 5.3.1.12)
  exuM (RBAM_012390): Melibiose carrier protein, Na+/melibiose symporter
  exuR (RBAM_012400): Transcriptional repressor of hexuronate utilization operon, LacI family
  uxaB (RBAM_012410): Altronate oxidoreductase (EC 1.1.1.58)
  uxaA (RBAM_012420): Altronate hydrolase (EC 4.2.1.7)
Operon citH
  Site: GTGAAAGCGCTTACCA at -46 (score 4.7)
  citH (RBAM_036180): Ca2+/citrate complex secondary transporter
Operon cspD
  Site: TTAACAACGTTTACAT at -87 (score 4.4)
  cspD (RBAM_020070): Cold-shock protein, molecular chaperone, RNA-helicase co-factor
Operon cccA
  Site: TTGTAAGCGTATACAA at -190 (score 5)
  cccA (RBAM_023500): Membrane-attached cytochrome c550
Operon yngI-yngH-yngHB-yngG-yngF-yngE
  Site: ATGAAAACGTTTACTA at -44 (score 5.2)
  yngI (RBAM_018380): Long-chain fatty-acid-CoA ligase (EC 6.2.1.3)
  yngH (RBAM_018370): Biotin carboxylase of methylcrotonyl-CoA carboxylase (EC 6.3.4.14)
  yngHB (RBAM_018360): Biotin carboxyl carrier protein of methylcrotonyl-CoA carboxylase ( EC:6.4.1.2 )
  yngG (RBAM_018350): Hydroxymethylglutaryl-CoA lyase (EC 4.1.3.4)
  yngF (RBAM_018340): Methylglutaconyl-CoA hydratase (EC 4.2.1.18)
  yngE (RBAM_018330): Methylcrotonyl-CoA carboxylase carboxyl transferase subunit (EC 6.4.1.4)
Operon yhaR
  Site: ATGTAAGCGGATTCAA at -29 (score 4.9)
  yhaR (RBAM_010120): Enoyl-CoA hydratase (EC 4.2.1.17)
Operon manR
  Site: ATGAAAACGGTTTCGT at -82 (score 4.7)
  manR (RBAM_024210): Transcriptional regulator of mannose utilization, BglG family
Operon mrp
  Site: TTGTAAACGAATACAC at -32 (score 4.1)
  mrp (RBAM_001800): Scaffold protein for [4Fe-4S] cluster assembly ApbC, MRP-like
Operon ilvB-ilvH-ilvC-leuA-leuB-leuC-leuD
  Site: ATGAAAGCGTATACAA at -498 (score 5.2)
  ilvB (RBAM_025370): Acetolactate synthase large subunit (EC 2.2.1.6)
  ilvH (RBAM_025360): Acetolactate synthase small subunit (EC 2.2.1.6)
  ilvC (RBAM_025350): Ketol-acid reductoisomerase (EC 1.1.1.86)
  leuA (RBAM_025340): 2-isopropylmalate synthase (EC 2.3.3.13)
  leuB (RBAM_025330): 3-isopropylmalate dehydrogenase (EC 1.1.1.85)
  leuC (RBAM_025320): 3-isopropylmalate dehydratase large subunit (EC 4.2.1.33)
  leuD (RBAM_025310): 3-isopropylmalate dehydratase small subunit (EC 4.2.1.33)
Operon gatC-gatA-gatB
  Site: ATGAAAACGCTACCAA at -196 (score 5)
  gatC (RBAM_007070): Aspartyl (EC 6.3.5.6)/Glutamyl (EC 6.3.5.7) -tRNA amidotransferase subunit C
  gatA (RBAM_007080): Aspartyl (EC 6.3.5.6)/Glutamyl (EC 6.3.5.7) -tRNA amidotransferase subunit A
  gatB (RBAM_007090): Aspartyl (EC 6.3.5.6)/Glutamyl (EC 6.3.5.7) -tRNA amidotransferase subunit B
Operon sigL
  Site: TGGAAAGCGCTTACAC at 567 (score 4.5)
  sigL (RBAM_031510): DNA-directed RNA polymerase sigma subunit SigL
Operon ackA
  Site: TTGTAAGCGGTACCAA at -146 (score 4.7)
  ackA (RBAM_026400): Acetate kinase (EC 2.7.2.1)
Operon acoA-acoB-acoC-acoL
  Site: ATGTAAGCGTTTGCTT at 433 (score 4.9)
  acoA (RBAM_008300): Acetoin dehydrogenase E1 component alpha-subunit (EC 1.2.4.-)
  acoB (RBAM_008310): Acetoin dehydrogenase E1 component beta-subunit (EC 1.2.4.-)
  acoC (RBAM_008320): Dihydrolipoamide acetyltransferase component (E2) of acetoin dehydrogenase complex (EC 2.3.1.-)
  acoL (RBAM_008330): Dihydrolipoamide dehydrogenase of acetoin dehydrogenase (EC 1.8.1.4)
Operon lutR-RBAM_031480-lutA-lutB-lutC
  Site: ATGTAAGCGATTACTT at -181 (score 4.7)
  lutR (RBAM_031490): Lactate-responsive regulator, GntR family
  RBAM_031480: Transcriptional regulator, GntR family domain / Aspartate aminotransferase (EC 2.6.1.1)
  lutA (RBAM_031470): Predicted L-lactate dehydrogenase, Fe-S oxidoreductase subunit
  lutB (RBAM_031460): Predicted L-lactate dehydrogenase, Iron-sulfur cluster-binding subunit
  lutC (RBAM_031450): Predicted L-lactate dehydrogenase, hypothetical protein subunit
Operon acsA
  Site: TATAAAGCGTTTTCAA at -102 (score 4.5)
  acsA (RBAM_026800): Acetyl-coenzyme A synthetase (EC 6.2.1.1)
Operon amyE
  Site: ATGTAAGCGTTAACAG at -118 (score 4.9)
  amyE (RBAM_003280): Alpha-amylase precursor
Operon araE
  Site: TTGTAAGCGTTTTTAT at -43 (score 4.9)
  araE (RBAM_031320): Arabinose-proton symporter
Operon bglS
  Sites: ATGAAAGCGTTGGCAT at -230 (score 4.9); AAGAAATCGCTTTCAA at -34 (score 4.5)
  bglS (RBAM_036190): Endo-beta-1,3-1,4 glucanase (Licheninase) (EC 3.2.1.73)
Operon lcfA
  Site: ATGAAAACGTTATCAC at 411 (score 4.8)
  lcfA (RBAM_025620): Long-chain-fatty-acid--CoA ligase (EC 6.2.1.3)
Operon glvA-glvR-glvC
  Site: ATGTAAACGTTATCAG at -29 (score 4.8)
  glvA (RBAM_008360): Maltose-6'-phosphate glucosidase (EC 3.2.1.122)
  glvR (RBAM_008370): Transcriptional activator of maltose utilization, RpiR family
  glvC (RBAM_008380): PTS system, maltose and glucose-specific IIC component (EC 2.7.1.69) / PTS system, maltose and glucose-specific IIB component (EC 2.7.1.69)
Operon licB-licC-licA-licH
  Site: ATGAAAGCGATTTCAT at -75 (score 5.1)
  licB (RBAM_035790): PTS system, lichenan-specific IIB component (EC 2.7.1.69); PTS system, cellobiose-specific IIB component (EC 2.7.1.69)
  licC (RBAM_035780): PTS system, lichenan-specific IIC component (EC 2.7.1.69)
  licA (RBAM_035770): PTS system, lichenan-specific IIA component (EC 2.7.1.69)
  licH (RBAM_035760): 6-phospho-beta-glucosidase (EC 3.2.1.86)
Operon fruR-fruK-fruA
  Site: ATGAATACGTTTCCAA at -28 (score 4.5)
  fruR (RBAM_014120): Transcriptional regulator of fructose utilization, DeoR family
  fruK (RBAM_014130): Tagatose-6-phosphate kinase (EC 2.7.1.144) / 1-phosphofructokinase (EC 2.7.1.56)
  fruA (RBAM_014140): PTS system fructose-specific enzyme II, ABC subunits (EC 2.7.1.69)
Operon msmX
  Site: AAGAAAGCGTTTACAA at -32 (score 5)
  msmX (RBAM_036040): Maltose/maltodextrin transport ATP-binding protein (EC 3.6.3.19)
Operon rbsR-rbsK-rbsD-rbsA-rbsC-rbsB
  Site: ATGTAAACGGTTACAT at -33 (score 5)
  rbsR (RBAM_033080): Ribose operon repressor, LacI family
  rbsK (RBAM_033090): Ribokinase (EC 2.7.1.15)
  rbsD (RBAM_033100): Ribose ABC transport system, high affinity permease RbsD (TC 3.A.1.2.1)
  rbsA (RBAM_033110): Ribose ABC transport system, ATP-binding protein RbsA (TC 3.A.1.2.1)
  rbsC (RBAM_033120): Ribose ABC transport system, permease protein RbsC (TC 3.A.1.2.1)
  rbsB (RBAM_033130): Ribose ABC transport system, periplasmic ribose-binding protein RbsB (TC 3.A.1.2.1)
Operon phoP-phoR
  Site: ATGAAAGCGTTTTCTT at -166 (score 5.3)
  phoP (RBAM_026150): Alkaline phosphatase synthesis transcriptional regulatory protein PhoP
  phoR (RBAM_026140): Phosphate regulon sensor protein PhoR (SphS) (EC 2.7.13.3)
Operon treP-treA-treR
  Site: GTGAAAACGCTTGCGG at 318 (score 4)
  treP (RBAM_007970): PTS system, trehalose-specific enzyme II, BC component (EC 2.7.1.69)
  treA (RBAM_007980): Trehalose-6-phosphate hydrolase (EC 3.2.1.93)
  treR (RBAM_007990): Transcriptional repressor of trehalose operon, GntR family
Operon iolA-iolB
  Sites: ATGTAACCGTTTGCTT at -177 (score 4.5); TTGTAAGCGTTTAATT at -102 (score 4.8); ATGAAGACGTTATCAA at 67 (score 4.5)
  iolA (RBAM_036780): Methylmalonate-semialdehyde dehydrogenase [inositol] (EC 1.2.1.27)
  iolB (RBAM_036770): 5-deoxy-glucuronate isomerase (EC 5.3.1.-)
Operon iolC-iolD-iolE-iolF-iolG-iolH-iolI-iolJ
  Site: ATGAAAACGTTGTCAT at -172 (score 5.1)
  iolC (RBAM_036760): 5-keto-2-deoxygluconokinase (EC 2.7.1.92)
  iolD (RBAM_036750): Epi-inositol hydrolase (EC 3.7.1.-)
  iolE (RBAM_036740): Inosose dehydratase (EC 4.2.1.44)
  iolF (RBAM_036730): Minor myo-inositol transporter
  iolG (RBAM_036720): Myo-inositol 2-dehydrogenase 1 (EC 1.1.1.18)
  iolH (RBAM_036710): Xylose isomerase (EC 5.3.1.5)
  iolI (RBAM_036700): Inosose isomerase (EC 5.3.99.-)
  iolJ (RBAM_036690): Fructose-bisphosphate aldolase class II (EC 4.1.2.13)
Operon citM
  Site: ATGTAAGCGTATTCAT at -33 (score 5.1)
  citM (RBAM_007810): Mg(2+) Citrate transporter (TC 2.A.11.1.1)
Operon abnB
  Site: TTGAAAGCGTTTTAAG at -45 (score 4.9)
  abnB (RBAM_036390): Alpha-N-arabinofuranosidase 2 (EC 3.2.1.55)
Operon xynP-xynB
  Site: TTGAAAGCGCTTTTAT at -104 (score 5.1)
  xynP (RBAM_017320): Putative H+-xyloside symporter
  xynB (RBAM_017330): Beta-xylosidase (EC 3.2.1.37)
Operon glcD-glcF
  Site: ATGAAAACGCTTTTCT at -37 (score 4.5)
  glcD (RBAM_025750): Glycolate dehydrogenase (EC 1.1.99.14), subunit GlcD
  glcF (RBAM_025760): Predicted glycolate dehydrogenase, 2-subunit type (EC 1.1.99.14), iron-sulfur subunit GlcF
Operon ccpC
  Site: AAGAAAACGCATACAT at -99 (score 4.6)
  ccpC (RBAM_013910): Transcriptional regulators, LysR family
Operon citZ-icd-mdh
  Site: ATGTAAGCATTTTCTT at -114 (score 4.6)
  citZ (RBAM_026180): Citrate synthase (si) (EC 2.3.3.1)
  icd (RBAM_026170): Isocitrate dehydrogenase [NADP] (EC 1.1.1.42)
  mdh (RBAM_026160): Malate dehydrogenase (EC 1.1.1.37)
Operon yxjC-scoA-scoB-yxjF
  Site: TTGTAAGCGCTTACTA at -42 (score 5.2)
  yxjC (RBAM_018230): D-beta-hydroxybutyrate permease
  scoA (RBAM_018220): Butyrate-acetoacetate CoA-transferase subunit A (EC 2.8.3.9)
  scoB (RBAM_018210): 3-oxoacid CoA-transferase( EC:2.8.3.5 )
  yxjF (RBAM_018200): D-beta-hydroxybutyrate dehydrogenase (EC 1.1.1.30)
Operon mmgA-mmgB-mmgC-mmgD-mmgE-prpB
  Site: GTGTAAGCGTTATCTT at -43 (score 4.6)
  mmgA (RBAM_022450): 3-ketoacyl-CoA thiolase [isoleucine degradation] (EC 2.3.1.16)
  mmgB (RBAM_022440): 3-hydroxybutyryl-CoA dehydrogenase (EC 1.1.1.157)
  mmgC (RBAM_022430): Acyl-CoA dehydrogenase, short-chain specific (EC 1.3.99.2)
  mmgD (RBAM_022420): Citrate synthase (si) (EC 2.3.3.1)
  mmgE (RBAM_022410): 2-methylcitrate dehydratase (EC 4.2.1.79)
  prpB (RBAM_022400): Methylisocitrate lyase (EC 4.1.3.30)
Operon dctA
  Site: TTGAAAACGCTATCAT at -54 (score 5.3)
  dctA (RBAM_004800): C4-dicarboxylate transport protein
Operon pta
  Site: TTGAAAGCGCTATAAT at -99 (score 5)
  pta (RBAM_034850): Phosphate acetyltransferase (EC 2.3.1.8)
Operon bglP-bglH
  Site: ATGTAAGCGTTGACAC at -257 (score 4.5)
  bglP (RBAM_036360): PTS system, aryl-phospho-beta-glucoside-specific component IIABC (EC 2.7.1.69)
  bglH (RBAM_036350): Aryl-phospho-beta-D-glucosidase (EC 3.2.1.86)
Operon sdhC-sdhA-sdhB-ysmA
  Site: ATGTACACGTTTTCTT at -143 (score 4.3)
  sdhC (RBAM_025520): Succinate dehydrogenase cytochrome b558 subunit
  sdhA (RBAM_025510): Succinate dehydrogenase flavoprotein subunit (EC 1.3.99.1)
  sdhB (RBAM_025500): Succinate dehydrogenase iron-sulfur protein (EC 1.3.99.1)
  ysmA (RBAM_025490): 4-hydroxybenzoyl-CoA thioesterase, putative
Operon sacP-sacA
  Sites: ACGAAAGCGCTATCAT at -175 (score 4.7); ATGAAAGCGCATTAAA at -151 (score 5)
  sacP (RBAM_035290): PTS sucrose-specific enzyme IIBC component
  sacA (RBAM_035280): Sucrose-6-phosphate hydrolase (EC 3.2.1.26)
Operon apbA-yllA
  Site: TTGTAAACGCTTTAAT at -132 (score 4.9)
  apbA (RBAM_014970): 2-dehydropantoate 2-reductase (EC 1.1.1.169)
  yllA (RBAM_014980): Hypothetical membrane spanning protein
Operon glpT-glpQ
  Sites: CTTAAAGCGTTTACAT at -200 (score 4.3); AAGAAAGCGCTATCAT at -162 (score 4.9)
  glpT (RBAM_002610): MFS family major facilitator transporter, glycerol-3-phosphate:cation symporter
  glpQ (RBAM_002600): Glycerophosphoryl diester phosphodiesterase, periplasmic (EC 3.1.4.46)
Operon araR
  Sites: ATAAAAACGCTTACAA at -229 (score 4.9); ATGAAAGGGCTTACTA at -59 (score 4.6)
  araR (RBAM_031330): Transcriptional repressor of arabinoside utilization operon, GntR family
Operon odhA-odhB
  Site: TTGGAAGCGTTTTTAT at -101 (score 4.7)
  odhA (RBAM_019130): 2-oxoglutarate dehydrogenase E1 component (EC 1.2.4.2)
  odhB (RBAM_019120): 2-oxoglutarate dehydrogenase E2 component
Operon galK-galT
  Site: AAGAAAGCGTTTGCTG at 15 (score 4.3)
  galK (RBAM_035460): Galactokinase (EC 2.7.1.6)
  galT (RBAM_035450): Galactose-1-phosphate uridylyltransferase (EC 2.7.7.10)
Operon ndk
  Site: TTGAAAGCCTATACAT at -37 (score 4.5)
  ndk (RBAM_020890): Nucleoside diphosphate kinase (EC 2.7.4.6)
Operon xsa
  Site: TGTAAAGCGCTTACAA at -98 (score 4.4)
  xsa (RBAM_025570): Alpha-N-arabinofuranosidase 2 (EC 3.2.1.55)
Operon araA-araB-araD-araL-araM-araN-araP-araQ-abfA
  Site: ATGCAAGCGCTTTATT at -32 (score 4.4)
  araA (RBAM_025860): L-arabinose isomerase (EC 5.3.1.4)
  araB (RBAM_025850): Ribulokinase (EC 2.7.1.16)
  araD (RBAM_025840): L-ribulose-5-phosphate 4-epimerase (EC 5.1.3.4)
  araL (RBAM_025830): Arabinose operon protein AraL
  araM (RBAM_025820): Glycerol dehydrogenase (EC 1.1.1.6)
  araN (RBAM_025810): Alpha-arabinosides ABC transport system, substrate-binding protein
  araP (RBAM_025800): Alpha-arabinosides ABC transport system, permease protein 1
  araQ (RBAM_025790): Alpha-arabinosides ABC transport system, permease protein 2
  abfA (RBAM_025780): Alpha-N-arabinofuranosidase (EC 3.2.1.55)
Operon ylbB-ylbC
  Site: ATGAAAGCGTTACACT at -95 (score 4.3)
  ylbB (RBAM_014810): CBS domain protein
  ylbC (RBAM_014820): Uncharacterized secreted protein with SCP domain
Operon msmR-msmE-msmF-msmG-melA
  Site: TTGAAAACGCTTACTC at -91 (score 4.8)
  msmR (RBAM_027180): Transcriptional regulator of alpha-galactoside utilization, LacI family
  msmE (RBAM_027190): Multiple sugar ABC transporter, substrate-binding protein
  msmF (RBAM_027200): Multiple sugar ABC transporter, membrane-spanning permease protein MsmF
  msmG (RBAM_027210): Multiple sugar ABC transporter, membrane-spanning permease protein MsmG
  melA (RBAM_027220): Alpha-galactosidase (EC 3.2.1.22)
Operon yjmD-kdgA-uxuA-yjmF-endR-exuT
  Site: ATGAAAGCGGTTCTAG at 0 (score 4.3)
  yjmD (RBAM_017960): Oxidoreductase, zinc-binding dehydrogenase family (EC 1.1.1.-)
  kdgA (RBAM_017970): 4-Hydroxy-2-oxoglutarate aldolase (EC 4.1.3.16) / 2-dehydro-3-deoxyphosphogluconate aldolase (EC 4.1.2.14)
  uxuA (RBAM_017980): Mannonate dehydratase (EC 4.2.1.8)
  yjmF (RBAM_017990): D-mannonate oxidoreductase (EC 1.1.1.57)
  endR (RBAM_018000): Probable HTH-type transcriptional regulator endR, LacI family
  exuT (RBAM_018010): Hexuronate transporter
Operon licC2
  Site: ATGTAAGCGTTTCCAA at -80 (score 5.1)
  licC2 (RBAM_035650): PTS system, lichenan-specific IIC component (EC 2.7.1.69)
